Kuwanone H
KEGG compound C10100

Properties:
Formula: C45H44O11
Exact mass: 760.2884
Mol weight: 760.82

Classification:
Phytochemical compounds > Flavonoids > Complex flavonoids > Diels-Alder adduct of chalcone

Cross-references:
CAS: 76472-87-2
PubChem: 12286
ChEBI: 6147
KNApSAcK: C00001064
J-GLOBAL: J46.690E
